Biosynthesis of tabtoxin in Pseudomonas syringae

Organism: Pseudomonas syringae (NCBI taxon 317)
Biosynthetic class: other
Locus: DQ187985.1
Annotation: completeness unknown, quality questionable.

Compounds
tabtoxin: C11H19N3O6, 289.1274 Da; SMILES CC(O)C(NC(=O)C(N)CCC1(O)CNC1=O)C(O)=O; bioactivity: phytotoxic; database ids npatlas:NPA015739, pubchem:107817

Genes, in cluster order
ctg1_orf1 (148 aa, + strand)
ctg1_orf2 (3 aa, + strand)
ctg1_orf3 (9 aa, + strand)
ctg1_orf4 (123 aa, + strand)
ctg1_orf5 (70 aa, + strand)
ctg1_orf6 (3 aa, + strand)
ctg1_orf7 (31 aa, + strand)
ctg1_orf8 (621 aa, + strand). predicted role: biosynthetic; domains tabtoxin, GATase_7, Asn_synthase
ctg1_orf9 (287 aa, + strand). predicted role: biosynthetic, additional; domain order TauD
ctg1_orf10 (694 aa, + strand)
ctg1_orf11 (320 aa, + strand)
ctg1_orf12 (419 aa, + strand). predicted role: biosynthetic, additional
ctg1_orf13 (433 aa, + strand). predicted role: transport
ctg1_orf14 (136 aa, + strand)
ctg1_orf15 (60 aa, + strand)
ctg1_orf16 (34 aa, + strand)
ctg1_orf17 (34 aa, + strand)
ctg1_orf18 (18 aa, + strand)
ctg1_orf19 (22 aa, + strand)
ctg1_orf20 (56 aa, + strand)
ctg1_orf21 (62 aa, + strand)
ctg1_orf22 (78 aa, + strand)

References: PMID 16506699